Macrophage dynamics in diabetic wound dealing (CellML model, repository biosimulations/biosimulations-physiome)

Publication: PMID 16794927

This CellML version of the model runs in PCEnv to recreate the results in the published paper. The model has also been checked in COR and the units are consistent. This particular version of the model has alpha set to 0.5 and therefore it represents wound healing in a healthy individual (figure 2, left hand column).
Wounds in diabetic patients can take much longer to heal than they would in a healthy individual; some taking up to 18 months to heal properly. This suggests the normal wound healing process is disrupted in some way in diabetic patients, but despite intensive research, the mechanisms underlying this process are still relatively poorly understood. However, by piecing together the information which has been obtained, it is possible to develop a simple mathematical model of the wound healing process and how it is influenced by diabetes.
The first stage of the wound healing process is inflammation, and macrophages are some of the first cells to be recruited to the site of injury. They are derived from monocytes and they differentiate into one of three types depending on the chemical stimulus they receive, namely; cytocidal (or killer), inflammatory, and repair macrophages. Killer macrophages remove bacteria and other debris from the wound site by phagocytosis, inflammatory macrophages secrete cytokines and chemokines to attract fibroblasts and endothelial cells to the wound and encourage their proliferation, while repair macrophages help to remodel the extracellular matrix of the wound. The ratio of inflammatory to repair macrophages seems to be a key determinant of the rate of wound healing.
In diabetic patients cell proliferation is often impaired, endothelial cells are more likely to undergo apoptosis, blood glucose levels are elevated, blood vessel growth is impaired, and there can be decreased collagen deposition at the wound site. Macrophage removal to the lymph nodes may also be impaired, which might explain the presence of macrophages at the wound site long after the inflammatory stage when they would have normally been cleared in a healthy individual.
To date, mathematical models of wound healing have tended to focus on the cell proliferation and repair stages of the wound process. However, in diabetic patients it seems the inflammatory phase should be modelled instead. In the paper described here, Helen Waugh and Jonathan Sherratt address this issue by developing a basic mathematical model of the inflammatory stage of the wound healing process, in particular focusing on the behaviour of the macrophage populations. This model is discussed in the context of the available biological data, and simulations are also used to suggest potential treatment strategies.
The original paper reference is cited below:
Macrophage dynamics in diabetic wound dealing, Helen V. Waugh and Jonathan A. Sherratt, 2006, Bulletin of Mathematical Biology, 68, 197-207. PubMed ID: 16794927

Component phi_I
  values: phi_I = 200 cells per mm3
  d(phi_I)/dtime = alpha * K_T + k1 * k2 * phi_I * (1 - k3 * (phi_I + phi_R)) - d1 * phi_I
Component phi_R
  values: phi_R = 200 cells per mm3
  d(phi_R)/dtime = (1 - alpha) * K_T + k1 * k2 * phi_R * (1 - k3 * (phi_I + phi_R)) - d1 * phi_R
Component T
  values: T = 6 pg per mm3
  d(T)/dtime = k4 * phi_I - d2 * T
Component K_T
  values: tau1 = -2.47 mm6 cells per pg3 day, tau2 = 21.94 mm3 cells per pg2 day, tau3 = 6.41 cells per pg day, tau4 = 1.75 cells per mm3 day
  K_T = tau1 * T^3 + tau2 * T^2 + tau3 * T + tau4
Component model_parameters
  values: alpha = 0.5, k1 = 0.05, k2 = 0.693 first order rate constant, k3 = 0.002 per cells per mm3, k4 = 0.07 second order rate constant, d1 = 0.2 first order rate constant, d2 = 9.1 first order rate constant